Possible Homo sapiens genes, matched automatically to the figure's text: MTOR, IL1B, IL1A, IL6, NLRP3, CARD8

Caption: Soluble uric acid has been shown to modulate cytokine production and inflammatory outcomes via several pathways. Uric acid enhances AKT phosphorylation, leading to PRAS40 phosphorylation, and resulting in autophagy inhibition; this is in line with downregulation of expression in genes involved in FOXO pathway. Uric acid was shown to inhibit AMPK phosphorylation, which is consistent with mTOR activation. Several transcription factors can be induced by uric acid signaling (NFκB or AP-1) following p38 and ERK MAPK activation, leading to enhanced transcription of innate cytokines in addition to the remarkable downregulation of natural IL-1 antagonist, IL-1Ra. In vascular endothelial cells, smooth muscle cells or adipocytes, enhanced transcription of vasoactive substances is known to lead to elevated angiotensin II, MCP-1, endothelin and low availability of nitric oxide which can mediate hypertension. In vascular cells, growth factors such as PDGF are upregulated, leading to smooth muscle cells proliferation and promotion of atherosclerosis. Soluble uric acid has also been shown to induce oxidative stress, alter the redox status of the cell which, on the one hand, activates signaling pathways for gene transcription and, on the other hand, lead to ASC speck formation and inflammasome activation, thus contributing to cleavage of pro-IL-1β. The transcriptional rewiring of uric acid stimulated cells is reminiscent of innate immune memory developed in response to endogenous sterile stimuli, leading to a scenario in which soluble uric acid acts as a silent stimulus that drives epigenetic reprogramming in circulating or tissue resident cells, thereby causing persistent inflammatory effects in response to continuous exposure to uric acid. We propose a model in which cells exposed to high uric acid levels are more prone to develop a strong proinflammatory response when exposed to specific triggers due to innate immune memory, epigenetic changes in exposed cells or persistence of exposure to high uric acid levels.
Paper: Asymptomatic Hyperuricemia – A silent activator of the innate immune system. Leo A.B. Joosten, et al. Nat Rev Rheumatol. ;16(2):75-86. PMC7075706, Figure 4
Pathway figure: Intracellular pathways involved in proinflammatory effects of soluble uric acid
